A drug group

## Class
* Cardiovascular agent
* DG01456  Adrenergic receptor agonist
* DG01455  beta-Adrenergic receptor agonist
* DG01451  beta1-Adrenergic receptor agonist
* DG01653  Antiarrhythmics
* DG01648  Class III antiarrhythmic agent
* Metabolizing enzyme substrate
* DG01633  CYP3A/CYP3A4 substrate
* DG02913  CYP3A4 substrate

This drug group is Amiodarone.
KEGG drug group DG00204

## Members
* D02910  Amiodarone (USAN/INN)
* D00636  Amiodarone hydrochloride (JP19/USP)  <JP/US>

## Comment
* ATC code: C01BD01
